MNXR137387: Hypothetical enzyme

Reaction: 3 malonyl-CoA + 2 H(+) + 2 H2O = 2 CO2 + 2 CoA + 6-carboxyhexanoyl-CoA + 2 O2
Mass and charge balanced.
Compounds:
- malonyl-CoA (MNXM1106093; chebi:57384), C24H33N7O19P3S, charge -5, SMILES CC(C)(COP(=O)([O-])OP(=O)([O-])OC[C@H]1O[C@@H](N2C=NC3=C2N=CN=C3N)[C@H](O)[C@@H]1OP(=O)([O-])[O-])[C@@H](O)C(=O)NCCC(=O)NCCSC(=O)CC(=O)[O-]
- H(+) (MNXM1; mnx:PROTON), H, charge 1, SMILES [H+]
- H2O (WATER; mnx:WATER), H2O, charge 0, SMILES [H]O[H]
- CO2 (MNXM13; chebi:16526), CO2, charge 0, SMILES O=C=O
- CoA (MNXM727276; chebi:57287), C21H32N7O16P3S, charge -4, SMILES CC(C)(COP(=O)([O-])OP(=O)([O-])OC[C@H]1O[C@@H](N2C=NC3=C2N=CN=C3N)[C@H](O)[C@@H]1OP(=O)([O-])[O-])[C@@H](O)C(=O)NCCC(=O)NCCS
- 6-carboxyhexanoyl-CoA (MNXM727687; chebi:57360), C28H41N7O19P3S, charge -5, SMILES CC(C)(COP(=O)([O-])OP(=O)([O-])OC[C@H]1O[C@@H](N2C=NC3=C2N=CN=C3N)[C@H](O)[C@@H]1OP(=O)([O-])[O-])[C@@H](O)C(=O)NCCC(=O)NCCSC(=O)CCCCCC(=O)[O-]
- O2 (MNXM735438; chebi:15379), O2, charge 0, SMILES O=O

The same reaction in each source database:
- ModelSEED rxn13149 (Hypothetical enzyme; U85): 2 H2O + 2 H+ + 3 Malonyl-CoA = 2 O2 + 2 CoA + 2 CO2 + Pimeloyl-CoA
